Relations of Homo sapiens SLC38A10 in Comparative Toxicogenomics Database, through Pathway Commons
Pathway Commons computed the links between genes from records about chemicals. Many just mean that two genes share a chemical or a treatment in the cited papers.

SLC38A10 has its expression controlled by NOG [PMID 27188386].
SLC38A10 has its state changed by SLC10A1 [PMID 27129696, 32209977].
SLC38A10 is affected by Arsenic [PMID 25304211]; Bisphenol B [PMID 34186270]; Lactic Acid [PMID 30851411]; Manganese [PMID 17175027]; Zinc deficiency [PMID 22171008]; acrolein [PMID 32845096]; acrylamide [PMID 32763439]; aflatoxin B1 [PMID 30157460]; atrazine [PMID 22378314]; benzo[a]pyrene [PMID 27901495]; bisphenol A [PMID 29275510]; caffeine [PMID 35688186]; cannabidiol [PMID 33244087]; copper(II) sulfate [PMID 19549813]; dorsomorphin [PMID 27188386]; fluorescein 5-isothiocyanate; fulvestrant [PMID 31601247]; iron dichloride [PMID 35984750]; lead(0) [PMID 19921347]; manganese(II) chloride [PMID 17175027]; menadione [PMID 20044591]; methotrexate [PMID 17400583]; nickel atom [PMID 24768652, 25583101]; ozone [PMID 32845096, 35430440]; paracetamol [PMID 22230336].
SLC38A10 is affected by phenylmercury acetate [PMID 26272509, 27188386]; silicon dioxide [PMID 25351596]; valproic acid [PMID 17963808, 23179753, 24383497, 25979313, 26272509, 27188386 and 2 more].